glabridin
Mus musculus, Comparative Toxicogenomics Database, MeSH C107601

Interactions in context:
- [glabridin co-treated with Paclitaxel] results in increased expression of BAX protein (PMID 37419298)
- [glabridin co-treated with Paclitaxel] results in decreased expression of BCL2 protein (PMID 37419298)
- [glabridin co-treated with Paclitaxel] results in decreased expression of CASP9 protein (PMID 37419298)
- [glabridin co-treated with Paclitaxel] results in increased cleavage of CASP9 protein (PMID 37419298)
- [glabridin co-treated with Paclitaxel] results in increased expression of CDH1 protein (PMID 37419298)
- glabridin inhibits the reaction [Antimycin A affects the localization of CYCS protein] (PMID 21621525)
- [glabridin co-treated with Paclitaxel] results in decreased expression of CYP2C8 protein (PMID 37419298)
- [glabridin co-treated with Paclitaxel] results in decreased expression of CYP2J2 protein (PMID 37419298)
- [glabridin co-treated with Paclitaxel] results in decreased expression of CYP3A4 protein (PMID 37419298)
- [glabridin co-treated with Paclitaxel] results in increased expression of OCLN protein (PMID 37419298)
- glabridin inhibits the reaction [alpha-MSH results in increased activity of TYR protein] (PMID 28051915)
- glabridin inhibits the reaction [[Colforsin co-treated with 1-Methyl-3-isobutylxanthine] results in increased activity of TYR protein] (PMID 28051915)
- [glabridin co-treated with Paclitaxel] results in decreased expression of VIM protein (PMID 37419298)
- [glabridin co-treated with Paclitaxel] results in decreased expression of ZEB1 protein (PMID 37419298)

Effects on cell and tissue processes:
- CYP2J2 protein promotes the reaction [[glabridin co-treated with Paclitaxel] results in increased icosanoid metabolic process], in Breast, Cell Line, Tumor (PMID 37419298)
- [glabridin co-treated with Paclitaxel] results in increased icosanoid metabolic process, in Breast, Cell Line, Tumor (PMID 37419298)
- glabridin inhibits the reaction [[APOE protein mutant form affects the susceptibility to 2,2'-azobis(2-amidinopropane)] which results in increased lipid catabolic process], in Plasma (PMID 9568736)
- glabridin inhibits the reaction [[APOE protein mutant form affects the susceptibility to Copper Sulfate] which results in increased lipid catabolic process], in Plasma (PMID 9568736)
- glabridin inhibits the reaction [[APOE protein mutant form affects the susceptibility to 2,2'-azobis(2-amidinopropane)] which results in increased lipoprotein oxidation], in Plasma (PMID 9568736)
- glabridin inhibits the reaction [[APOE protein mutant form affects the susceptibility to Copper Sulfate] which results in increased lipoprotein oxidation], in Plasma (PMID 9568736)
- glabridin affects paclitaxel biosynthetic process, in Breast, Cell Line, Tumor (PMID 37419298)
